OR5AK2 (Homo sapiens): relations recorded in Comparative Toxicogenomics Database
Pathway Commons computed the links between genes from records about chemicals. Many just mean that two genes share a chemical or a treatment in the cited papers.

OR5AK2 has its state changed by CXCL8 [PMID 25435355, 28238931]; HSPA1A [PMID 25435355, 31730894].
OR5AK2 is affected by benzo[a]pyrene [PMID 25435355, 27901495]; perfluorooctane-1-sulfonic acid [PMID 25812627]; perfluorooctanoic acid [PMID 25812627].